Pathway: riboflavin biosynthesis
Organism: Sulfurospirillum multivorans (Dehalospirillum multivorans)

Class: Cofactor biosynthesis

Sub-pathway: 2-hydroxy-3-oxobutyl phosphate from D-ribulose 5-phosphate
Step 1 of 1: 3,4-dihydroxy-2-butanone 4-phosphate synthase, gene ribB, UniProt O68249, EC 4.1.99.12
  D-ribulose 5-phosphate = (2S)-2-hydroxy-3-oxobutyl phosphate + formate + H(+) [RHEA:18457]
  Cofactors: Mg(2+), Mn(2+)
  Function: Catalyzes the conversion of D-ribulose 5-phosphate to formate and 3,4-dihydroxy-2-butanone 4-phosphate.

Sub-pathway: 5-amino-6-(D-ribitylamino)uracil from GTP
Step 1 of 4: GTP cyclohydrolase-2, gene ribA, UniProt O68248, EC 3.5.4.25
  GTP + 4 H2O = 2,5-diamino-6-hydroxy-4-(5-phosphoribosylamino)-pyrimidine + formate + 2 phosphate + 3 H(+) [RHEA:23704]
  Cofactors: Zn(2+)

Sub-pathway: riboflavin from 2-hydroxy-3-oxobutyl phosphate and 5-amino-6-(D-ribitylamino)uracil
Step 1 of 2: 6,7-dimethyl-8-ribityllumazine synthase, gene ribH, UniProt O68250, EC 2.5.1.78
  (2S)-2-hydroxy-3-oxobutyl phosphate + 5-amino-6-(D-ribitylamino)uracil = 6,7-dimethyl-8-(1-D-ribityl)lumazine + phosphate + 2 H2O + H(+) [RHEA:26152]
  Evidence for the pathway: by sequence model
